Candidate Homo sapiens genes, from OCR of the figure and alias matching: PFKFB3, G6PD, F2, PDK4, FOXO1
Candidate Mus musculus genes, from OCR of the figure and alias matching: Hk, Pfkfb3, Ecs, F2, Pdk4, Foxo1

Caption: Proposed immunometabolic regulation of resting and inflamed endothelial cell (EC) phenotypes. In resting ECs, the 3 central glucose metabolism pathways of glycolysis, the pentose phosphate pathway (PPP), and mitochondrial oxidative phosphorylation (OXPHOS) are active. PFKFB3 (6-phosphofructo-2-kinase/fructose 2,6-bisphosphatase 3) maintains glycolysis by generating F2,6BP as a potent agonist of the rate-limiting enzyme PFK1 (phosphofructokinase 1). G6PD (glucose 6-phosphate dehydrogenase) is the first and rate-limiting enzyme of the PPP. PDKs govern the flux of glucose-derived pyruvate into the tricarboxylic acid cycle and OXPHOS via phosphorylation and inactivation of PDH complex. Upon inflammatory stimulation, all 3 glucose metabolism pathways are extensively enhanced in ECs. In turn, enhanced PPP and mitochondrial OXPHOS via upregulation of G6PD or inhibition of the FOXO1 (forkhead box O1)-PDK4 (pyruvate dehydrogenase kinase 4) axis, respectively, suppress inflammation, while heightened glycolysis via activation of the NF-κB (nuclear factor-kappa B)–PFKFB3 pathway promotes inflammation.
Paper: Immunometabolic Endothelial Phenotypes. Wusheng Xiao, et al. Circ Res. 2021 Jun 25;129(1):9-29. PMC8221540, F8
Pathway figure: Immunometabolic Endothelial Phenotypes
